Curated chemical-gene interactions, Comparative Toxicogenomics Database
Organism: Bombyx mori

Interactions in context:
- [the compound binds to and results in decreased activity of OAMB protein] inhibits the reaction [Octopamine results in increased abundance of Cyclic AMP] (PMID 17201769)
- the compound inhibits the reaction [Octopamine results in increased activity of OAMB protein] (PMID 22232270)

Compound: Yohimbine (MeSH D015016)
